NtrC regulon
Xanthomonas axonopodis pv. citri str. 306, RegPrecise 3

Biological process: Nitrogen assimilation
Effector: Phosphorylated NtrB, signal histidine kinase
Regulator family: Fis
Regulator locus tag: XAC0208
Regulog: NtrC - Xanthomonadales
Regulator type: Transcription factor
Regulation mode: activator (repressor)
Size: 3 genes in 2 operons
Method: comparative genomics reconstruction; positions are relative to the first gene's start codon

Regulated operons:
- ntrB-ntrC. Site: TGCACTAAATTGGTGCA at -17 (score 6.2). Genes: ntrB (XAC0207): Nitrogen regulation protein NR(II) (EC 2.7.3.-); ntrC (XAC0208): Nitrogen regulation protein NR(I), Fis family.
- glnA. Sites: TGCACCACATCGGTGCG at -172 (score 5.4); TGCACCTCAATAGTGCA at -142 (score 5.4). Genes: glnA (XAC0204): Glutamine synthetase type I (EC 6.3.1.2).
